Pathway figure: Specific mechanisms by which m6A is associated with eye diseases
Paper: N6-methyladenosine: a key regulator in ocular disease mechanisms and treatment. Yumeng Lin, et al. Cell Death Discov. 2026;12(NA). PMC12808717, F4
Automatic matches of the figure's words to Homo sapiens gene names (unchecked): FTO, E2F3, WTAP, SOD2, NLRP3, FOXO1, HNRNPC, ATF4, TNIP1, STAT3, TFEC

Caption: In ocular tumors, such as retinoblastoma (RB), m6A regulates the cell cycle progression of retinoblastoma cells (RBC) and lens epithelial cells (LEC) by modulating the E2F3/RB pathway and hypoxia-inducible factor (HIF) [246]. In diabetic eye diseases, FTO regulates FoxO1 and NF-κB in an m6A-dependent manner, driving the pathological processes of diabetic retinopathy (DR) and diabetic cataract (DC) [3]. In inflammatory and immune eye diseases, m6A modification regulates the NLRP3 inflammasome, NF-κB pathway, and TNIP1, contributing to the pathogenesis of uveitis, fungal keratitis (FK), and thyroid-associated ophthalmopathy (TED)/Graves’ ophthalmopathy (GD) [141]. In glaucoma and optic nerve injury, m6A affects oxidative stress and FoxO1 signaling, participating in retinal ganglion cell (RGC) damage in primary open-angle glaucoma (PXG), ocular hypertension (TON), and traumatic optic neuropathy (TON) [2]. Additionally, m6A plays a key role in pathologic myopia (PM) through the HIF pathway in a hypoxic environment and in cataract formation by regulating ATF4 endoplasmic reticulum stress and SOD2 antioxidant defense mechanisms [299]. DC diabetic cataract, DR diabetic retinopathy, GD Graves’ disease, FK fungal keratitis, FTO fat mass and obesity associated protein, HIF hypoxia-Inducible factor, LEC lens epithelium cell, PM pathologic myopia, RB retinoblastoma, RBC retinoblastoma cell, RGC retinal ganglion cell, RIR retinal ischemia-reperfusion, ROS reactive oxygen species, TED thyroid eye disease, TON traumatic optic neuropathy
